L-threonine biosynthesis in Clostridium botulinum (strain Langeland / NCTC 10281 / Type F)

Class: Amino-acid biosynthesis

Sub-pathway: L-threonine from L-aspartate
Step 4 of 5: Homoserine kinase, gene thrB (CLI_1716), UniProt A7GDW6, EC 2.7.1.39
  L-homoserine + ATP = O-phospho-L-homoserine + ADP + H(+) [RHEA:13985]
  Location: Cytoplasm
  Evidence for the pathway: by sequence model
